SLC13A3 (Homo sapiens): relations recorded in Comparative Toxicogenomics Database
Pathway Commons computed the links between genes from records about chemicals. Many just mean that two genes share a chemical or a treatment in the cited papers.

SLC13A3 has its state changed by DEK [PMID 12397032, 28558019].
SLC13A3 is affected by 2,3,7,8-tetrachlorodibenzodioxine [PMID 20959002, 21215274, 22298810, 22574217, 24680724, 26377647 and 2 more]; 5-aza-2'-deoxycytidine [PMID 23300844]; Arsenic [PMID 25304211]; CGP 52608 [PMID 28238834]; S-(1,2-dichlorovinyl)-L-cysteine [PMID 35811015]; aflatoxin B1 [PMID 30157460]; benzo[a]pyrene [PMID 22316170, 26238291, 27901495, 32234424]; bisphenol A [PMID 29275510, 30903817]; carbamazepine [PMID 25979313]; cisplatin [PMID 23300844]; copper(II) chloride [PMID 17211630]; copper(II) sulfate [PMID 19549813]; cyclosporin A [PMID 21632981, 25562108]; lipopolysaccharide [PMID 27339419, 35811015]; potassium chromate [PMID 22714537]; propanal [PMID 26079696]; quercetin [PMID 21632981]; silicon dioxide [PMID 23806026]; sodium arsenite [PMID 28589171, 29301061]; succinic acid; tert-butyl hydroperoxide [PMID 29432895]; valproic acid [PMID 24383497, 28001369]; vanadyl sulfate [PMID 16330358]; zidovudine [PMID 24292225].
SLC13A3 is in a complex with RORA.